Organism: Saccharomyces cerevisiae S288C
Source: Saccharomyces Genome Database

Targets (6):
- FUS1 (YCL027W), Fus1p: microarray RNA expression level
- CTS2 (YDR371W), putative chitinase: microarray RNA expression level
- HSP12 (YFL014W), lipid-binding protein HSP12: microarray RNA expression level
- RIX7 (YLL034C), putative AAA family ATPase RIX7: microarray RNA expression level
- YLR162W, uncharacterized protein: microarray RNA expression level
- ATG2 (YNL242W), Atg2p: microarray RNA expression level

Regulator: HCM1
Regulator gene: YCR065W, Hcm1p
